popdc2 (ZFIN:ZDB-GENE-060518-2)
Organism: Danio rerio
Type: Gene Ontology causal activity model

Annotated activities:
- popdc2 acts causally upstream of or within heart looping [mutant phenotype: PMID 22290329]
- popdc2 acts causally upstream of or within striated muscle cell differentiation [mutant phenotype: PMID 22290329]
- popdc2 acts causally upstream of or within cardiac conduction [mutant phenotype: PMID 22290329]